Reaction: [Protein]-L-serine epimerase
KEGG reaction R05175

[Equation]
omega-Agatoxin IVC <=> omega-Agatoxin IVB

[Compounds]
* omega-Agatoxin IVC (C06395)
* omega-Agatoxin IVB (C06396, C4H6N2O3R2)

[Substrate-product pairs]
* omega-Agatoxin IVC / omega-Agatoxin IVB (RC02119)

[Enzymes]
* protein-serine epimerase (EC 5.1.1.16)

[Cross-references]
* RHEA: 10663
